Candidate Homo sapiens genes, from OCR of the figure and alias matching: SHMT1

Caption: Schematic representation of the intermediary biochemistry of one-carbon metabolism. Depicted are the connections between the folate cycle, methionine cycle, transsulfuration pathway, and glutathione synthesis. and the enzymes (shown in italics) that connect them.
Paper: An epigenetic perspective on the free radical theory of development. Michael J Hitchler, et al. Free Radic Biol Med. ;43(7):1023-1036. PMC2981179, F5
Pathway figure: Schematic representation of the intermediary biochemistry of one-carbon metabolism
